Compound: Chlorpromazine N-oxide
KEGG compound C10966

## Properties
- Formula: C17H19ClN2OS
- Exact mass: 334.0907
- Mol weight: 334.8636

## Cross-references
- CAS: 1672-76-0
- PubChem: 13149
- ChEBI: 3648
- NIKKAJI: J282.489B
